Protein MLP1 (MLP1, YKR095W, UniProt Q02455); also called Myosin-like protein 1

Organism: Saccharomyces cerevisiae S288C
General function: transcriptional activation by promoter-terminator looping
Specific function: Involved together with the closely related MLP2 in the structural and functional organization of perinuclear chromatin. MLP1/MLP2 associate with the nuclear pore complex and form filamentous structures along the nuclear periphery. According to PubMed:11862215 some telomeres are tethered to the nuclear periphery through MLP1/MLP2, probably mediated by YKU70/YKU80 (HDF1/HDF2) heterodimer and show perinuclear location dependent silencing. According to PubMed:12490156 MLP1 and MLP2 are involved in telomere length regulation but not silencing or telomere anchoring. MLP1 also recognizes the 5'-splice site of pre-mRNAs and retains unspliced pre-mRNA in the nucleus without affecting splicing itself.

Pathways
Stress-activated signalling pathways: cell wall stress test 1 (PW007861)

Gene Ontology
Function: transcriptional activation by promoter-terminator looping; nucleoplasm; DNA repair; nuclear envelope; nuclear pore nuclear basket; nucleocytoplasmic transporter activity; ribonucleoprotein complex binding; mitotic spindle assembly checkpoint; negative regulation of protein import into nucleus during spindle assembly checkpoint; nuclear retention of unspliced pre-mRNA at the site of transcription; poly(A)+ mRNA export from nucleus; protein import into nucleus; protein localization to nuclear pore; telomere tethering at nuclear periphery